Organism: Homo sapiens
Source: CollecTRI
Content: signed transcription factor to target gene interactions collected from curated and text-mined resources

Targets with no sign in the literature, counted as activated by default (1):
- PRM1 (protamine 1): ExTRI; PMID 11564883

Transcription factor: YBX2 (Y-box binding protein 2)
